Text mining of the figure suggests these Homo sapiens genes: PPP6C, TTLL6, TTLL4, TRIM38, SENP2, RNF185, TRIM14, CGAS, TRIM32, TRIM29, TRIM13, RNF26, TRIM56, RNF5, MUL1, AMFR, RNF115, TBK1, IRF3

Caption: Mitochondrial stress induces the release of mtDNA and subsequently activates the cGAS-STING pathway. This signaling pathway can be regulated by various posttranslational modifications and can also be suppressed by caspases during apoptosis.
Paper: Molecular mechanisms of mitochondrial DNA release and activation of the cGAS-STING pathway. Jeonghan Kim, et al. Exp Mol Med. 2023 Mar 24 :1-10. PMC10037406, F5
Pathway figure: Posttranslational modification in the cGAS-STING pathway
